A logical model

Compartments: extracellular; cytosol

Species
- Lem [extracellular]: symbol S_1; fixed. extracellular lactose at medium concentrations
- Le [extracellular]: symbol S_6; fixed. extracellular lactose at high concentrations
- Ge [extracellular]: symbol S_13; fixed. extracellular glucose
- Rm [cytosol]: symbol S_2; initial 0; levels 0-1. lac operon repressor protein at medium concentrations Gene Name: lacI UniProt ID: P03023 Gene ID: 945007
- Lm [cytosol]: symbol S_3; initial 0; levels 0-1. internal lactose in medium levels
- B [cytosol]: symbol S_4; initial 0; levels 0-1. lac b-galactosidase Gene Name: lacZ UniProt ID: P00722 Gene ID: 945006
- P [cytosol]: symbol S_5; initial 0; levels 0-1. lac permease Gene: lacY UniProt ID: P02920 Gene ID: ID: 949083
- A [cytosol]: symbol S_7; initial 0; levels 0-1. allolactose at high concentrations
- Am [cytosol]: symbol S_8; initial 0; levels 0-1. allolactose at medium concentrations
- R [cytosol]: symbol S_9; initial 0; levels 0-1. Gene Name: lacI lac operon repressor protein at high concentrations UniProt ID: P03023 Gene ID: 945007
- C [cytosol]: symbol S_10; initial 0; levels 0-1. CAP (also known as CRP: cAMP receptor protein) Gene Name: crp UniProt ID: P0ACJ8 Gene ID: 947867
- L [cytosol]: symbol S_11; initial 0; levels 0-1. internal lactose at high concentrations
- M [cytosol]: symbol S_12; initial 0; levels 0-1. lac mRNA

Logical rules
- Rm [cytosol]: level 1 if S_9 = 1 or not (S_9 = 1 or S_8 = 1 or S_7 = 1); otherwise 0
   inputs: R [cytosol] (activates), Am [cytosol] (inhibits), A [cytosol] (inhibits)
   The lac repressor is active at least at medium levels unless inhibited by allolactose (at high and medium concentrations) or if the lac repressor is already on.
- Lm [cytosol]: level 1 if S_1 = 1 and S_5 = 1 and not (S_13 = 1) or S_6 = 1 and not (S_13 = 1); otherwise 0
   inputs: Ge [extracellular] (inhibits), Le [extracellular] (activates), Lem [extracellular] (activates), P [cytosol] (activates)
   Lac permease, with the presence of extracellular lactose at a medium concentration, leads to the presence of internal lactose. The presence of extracelllular glucose inhibits the uptake of lactose into the cell. Extracellular lactose at a high concentration is able to enter the cell via diffusion or through the basal value of permeases in the cell membrane (not modeled).
- B [cytosol]: level 1 if S_12 = 1; otherwise 0
   inputs: M [cytosol] (activates)
   Translation of the lac mRNA later gives rise to b-galactosidase.
- P [cytosol]: level 1 if S_12 = 1; otherwise 0
   inputs: M [cytosol] (activates)
   Translation of the lac mRNA later gives rise to lac permease.
- A [cytosol]: level 1 if S_11 = 1 and S_4 = 1; otherwise 0
   inputs: L [cytosol] (activates), B [cytosol] (activates)
   Internal lactose combined with beta-galactosidase produces allolactose.
- Am [cytosol]: level 1 if S_3 = 1 or S_11 = 1; otherwise 0
   inputs: Lm [cytosol] (activates), L [cytosol] (activates)
   Internal lactose, at medium or high concentrations, is needed for the formation of allolactose. The conversion of lactose to allolactose is being preformed by a basal level of beta-galactosidase proteins, not shown in this model.
- R [cytosol]: level 1 if not (S_8 = 1 or S_7 = 1); otherwise 0
   inputs: Am [cytosol] (inhibits), A [cytosol] (inhibits)
   The lac repressor is active unless inhibited by allolactose (at high and medium concentrations).
- C [cytosol]: level 1 if not (S_13 = 1); otherwise 0
   inputs: Ge [extracellular] (inhibits)
   Extracellular glucose prevents the formation of CAP.
- L [cytosol]: level 1 if S_6 = 1 and S_5 = 1 and not (S_13 = 1); otherwise 0
   inputs: Ge [extracellular] (inhibits), Le [extracellular] (activates), P [cytosol] (activates)
   The presence of extracellular glucose inhibits the uptake of lactose into the cell. Lac permease, with the presence of extracellular lactose, leads to the presence of internal lactose.
- M [cytosol]: level 1 if S_10 = 1 and not (S_2 = 1 or S_9 = 1); otherwise 0
   inputs: Rm [cytosol] (inhibits), C [cytosol] (activates), R [cytosol] (inhibits)
   CAP upregulates lac mRNA expression. The lac repressor, at high and medium levels, inhibits transcription of the lac operon.

This is Lac Operon (SBML model, repository cellcollective/ccapi).

Publication: PMID 21563979

Our model includes the two main glucose control mechanisms of catabolite repression and inducer exclusion. We show that this Boolean model is capable of predicting the ON and OFF steady states and bistability. Further, we present a reduced model which shows that lac mRNA and lactose form the core of the lac operon, and that this reduced model exhibits the same dynamics.